EC 4.1.1.1: pyruvate decarboxylase (BRENDA) (part 6 of 7)
Reaction: a 2-oxo carboxylate = an aldehyde + CO2

Cheng, M.; Yoshiyasu, H.; Okano, K.; Ohtake, H.; Honda, K. Redirection of the reaction specificity of a thermophilic acetolactate synthase toward acetaldehyde formation (2016), PLoS ONE, 11, e0146146.
Organisms: Thermus thermophilus, Thermus thermophilus HB8 / ATCC 27634 / DSM 579
Protein: TTHA1213 (Q5SJ01) (acetolactate synthase, EC 2.2.1.6) [Thermus thermophilus, Thermus thermophilus HB8 / ATCC 27634 / DSM 579]
Substrates and products: pyruvate -> acetaldehyde + CO2 (product: in wild-type, about 10% of the acetolactate forming activity) [Thermus thermophilus, Thermus thermophilus HB8 / ATCC 27634 / DSM 579]
Cofactors: thiamine diphosphate [Thermus thermophilus]
Specific activity: 1.45 µmol/min/mg (wild-type, pH 7.0, 60°C) [Thermus thermophilus]; 4.51 µmol/min/mg (mutant Y35N/K139R/V172A/H474R, pH 7.0, 60°C) [Thermus thermophilus]; 5.52 µmol/min/mg (mutant H747R, pH 7.0, 60°C) [Thermus thermophilus]
Variants: H747R (mutation leads to 3fold increased acetaldehyde formation, with 30% decrease in acetolactate formation) [Thermus thermophilus]; Y35N/K139R/V172A/H474R (shows 3.1fold higher acetaldehyde-forming activity than the wild-type) [Thermus thermophilus]
Application: biotechnology (the reaction specificity of acetolactate synthase from Thermus thermophilus can be redirected to catalyze acetaldehyde formation to develop a thermophilic pyruvate decarboxylase. Quadruple mutant Y35N/K139R/V172A/H474R shows 3.1fold higher acetaldehyde-forming activity than the wild-type mainly because of H474R amino acid substitution, which likely generates two new hydrogen bonds near the thiamine diphosphate-binding site) [Thermus thermophilus]
Names used: TTHA1213 [Thermus thermophilus]

Lu, J.; Brigham, C.; Gai, C.; Sinskey, A. Studies on the production of branched-chain alcohols in engineered Ralstonia eutropha (2012), Appl. Microbiol. Biotechnol., 96, 283-297.
Organisms: Lactococcus lactis subsp. lactis
Protein: kivd (Q684J7)
Cloning: expression Ralstonia eutropha
Application: synthesis Ralstonia eutropha H16 produces polyhydroxybutanoate as an intracellular carbon storage material. The excess carbon can be redirected in engineered strains from polyhydroxybutanoate storage to the production of isobutanol and 3-methyl-1-butanol (branched-chain higher alcohols). Strains of Ralstonia eutropha with isobutyraldehyde dehydrogenase activity, in combination with the overexpression of plasmid-borne, native branched-chain amino acid biosynthesis pathway genes and the overexpression of heterologous ketoisovalerate decarboxylase gene, are employed for the biosynthesis of isobutanol and 3-methyl-1-butanol. One mutant strain produces over 180 mg/l branched-chain alcohols in flask culture, and is significantly more tolerant of isobutanol toxicity than wild-type. After the elimination of genes ilvE, bkdAB, and aceE, the production titer improves to 270 mg/l isobutanol and 40 mg/l 3-methyl-1-butanol. Under semicontinuous flask cultivation, the strain grows and produces more than 14 g/l branched-chain alcohols over the duration of 50 days
Names used: KivD

Lee, W.; Seo, S.; Bae, Y.; Nan, H.; Jin, Y.; Seo, J. Isobutanol production in engineered Saccharomyces cerevisiae by overexpression of 2-ketoisovalerate decarboxylase and valine biosynthetic enzymes (2012), Bioprocess Biosyst. Eng., 35, 1467-1475.
Organisms: Lactococcus lactis subsp. lactis, Lactococcus lactis subsp. lactis KACC13877
Application: synthesis (construction of isobutanol production systems by overexpression of effective 2-oxoacid decarboxylase KivD and combinatorial overexpression of valine biosynthetic enzymes in Saccharomyces cerevisiae D452-2. Isobutanol production by the engineered strain is assessed in micro-aerobic batch fermentations using glucose as a sole carbon source, leading to priduction of 93 mg/l isobutanol, which corresponds to a fourfold improvement as compared with the control strain. Isobutanol production is further enhanced to 151 mg/l by additional overexpression of acetolactate synthase Ilv2p, acetohydroxyacid reductoisomerase Ilv5p, and dihydroxyacid dehydratase Ilv3p in the cytosol) [Lactococcus lactis subsp. lactis]

Ohba, H.; Yasuda, S.; Hirosue, H.; Yamasaki, N. Improvement of the thermostability of pyruvate decarboxylase by modification with an amylose derivative (1995), Biosci. Biotechnol. Biochem., 59, 1581-1583.
Organisms: Saccharomyces cerevisiae
Source tissue: commercial preparation
Temperature optimum: 35 °C (native enzyme); 40 °C (enzyme modified with the N-succinimide ester of an amylose glycylglycine adduct)
Application: synthesis (modification of enzyme with the N-succinimide ester of an amylose glycylglycine adduct. Upon conjugation, the optimum temperature shifts from 35°C to 40°C, the conjugate shows higher resistance to heat treatment than the native enzyme)

Milne, N.; Van Maris, A.; Pronk, J.; Daran, J. Comparative assessment of native and heterologous 2-oxo acid decarboxylases for application in isobutanol production by Saccharomyces cerevisiae (2015), Biotechnol. Biofuels, 8, 204.
Organisms: Lactococcus lactis subsp. lactis
Protein: kivd (Q684J7)
Substrates and products: 2-oxoisocaproate -> 3-methylbutanal + CO2; 2-oxoisovalerate -> 2-methylpropanal + CO2; 2-oxomethylvalerate -> pentanal + CO2
KM: 2.42 mM for 2-oxoisocaproate (pH 7.0, 30°C); 7.73 mM for 2-oxoisovalerate (pH 7.0, 30°C); 12.9 mM for 2-oxomethylvalerate (pH 7.0, 30°C)
Cloning: expression in Saccharomyces cerevisiae, in a decarboxylase-negative pdc1Delta,pdc5Delta, pdc6Delta, aro10Delta background
Application: synthesis (comparison of relevant properties for isobutanol production of Saccharomyces cerevisiae Aro10 and Lactococcus lactis KivD and KdcA genes. Activity in cell extracts reveals a superior Vmax/Km ratio of KdcA for alpha-ketoisovalerate and a wide range of linear and branched-chain 2-oxo acids. KdcA also shows the highest activity with pyruvate which, in engineered strains, can contribute to formation of ethanol as a by-product. During oxygen-limited incubation in the presence of glucose, strains expressing kdcA or kivD show a ca. twofold higher in vivo rate of conversion of alpha-ketoisovalerate into isobutanol than an Aro10-expressing strain. Cell extracts from cultures grown on different nitrogen sources reveal increased activity of constitutively expressed KdcA after growth on both valine and phenylalanine, while KivD and Aro10 activity is only increased after growth on phenylalanine)
Names used: KivD

Oh, B.R.; Heo, S.Y.; Lee, S.M.; Hong, W.K.; Park, J.M.; Jung, Y.R.; Kim, D.H.; Sohn, J.H.; Seo, J.W.; Kim, C.H. Production of 2-butanol from crude glycerol by a genetically-engineered Klebsiella pneumoniae strain (2014), Biotechnol. Lett., 36, 57-62.
Organisms: Lactococcus lactis subsp. lactis
Protein: kivd (Q684J7)
Application: synthesis (engineering of Klebsiella pneumoniae to produce 2-butanol from crude glycerol as a sole carbon source by expressing acetolactate synthase (IlvIH), keto-acid reducto-isomerase (IlvC) and dihydroxyacid dehydratase (IlvD) from Klebsiella pneumoniae, and alpha-oxoisovalerate decarboxylase (Kivd) and alcohol dehydrogenase (AdhA) from Lactococcus lactis. The engineered strain produce 2-butanol (160 mg/l) from crude glycerol. Elimination of the 2,3-butanediol pathway by inactivating alpha-acetolactate decarboxylase (Adc) further improves the yield of 2-butanol from 160 to 320 mg/l)
Names used: KivD

Kannuchamy, S.; Mukund, N.; Saleena, L.M. Genetic engineering of Clostridium thermocellum DSM1313 for enhanced ethanol production (2016), BMC Biotechnol., 16, 34.
Organisms: Zymomonas mobilis
Protein: D9J047
Cloning: expression in Clostridium thermocellum
Application: synthesis (enhancement of ethanol production capacity of Clostridium thermocellum by transferring pyruvate decarboxylase and alcohol dehydrogenase genes of the homoethanol pathway from Zymomonas mobilis. Both transferring pyruvate decarboxylase and alcohol dehydrogenase are functional in Clostridium thermocellum, but the presence of and alcohol dehydrogenase severely limits the growth of the recombinant strains, irrespective of the presence or absence of the pyruvate decarboxylase gene. The recombinant strain shows two-fold increase in pyruvate carboxylase activity and ethanol production when compared with the wild type strain)

Van Zyl, L.; Schubert, W.; Tuffin, M.; Cowan, D. Structure and functional characterization of pyruvate decarboxylase from Gluconacetobacter diazotrophicus (2014), BMC Struct. Biol., 14, 21.
Organisms: Gluconacetobacter diazotrophicus, Gluconacetobacter diazotrophicus ATCC 49037
Protein: A0A075Q354, pdc (A9H275) [Gluconacetobacter diazotrophicus]; pdc (A9H275) [Gluconacetobacter diazotrophicus ATCC 49037]
Natural substrates and products: pyruvate -> acetaldehyde + CO2 [Gluconacetobacter diazotrophicus, Gluconacetobacter diazotrophicus ATCC 49037]
Substrates and products: 2 pyruvate -> (S)-acetolactate + CO2 [Gluconacetobacter diazotrophicus]; 2-oxo-4-methylpentanoate -> 3-methylbutanaldehyde + CO2 [Gluconacetobacter diazotrophicus]; 2-oxo-4-methylpentanoate -> ? [Gluconacetobacter diazotrophicus, Gluconacetobacter diazotrophicus ATCC 49037]; 2-Oxobutanoate -> ? [Gluconacetobacter diazotrophicus, Gluconacetobacter diazotrophicus ATCC 49037]; 2-oxobutanoate -> propionaldehyde + CO2 [Gluconacetobacter diazotrophicus]; 2-Oxopentanoate -> ? [Gluconacetobacter diazotrophicus, Gluconacetobacter diazotrophicus ATCC 49037]; 2-oxopentanoate -> butanaldehyde + CO2 [Gluconacetobacter diazotrophicus]; 3-phenyl-2-oxopropanoate -> ? [Gluconacetobacter diazotrophicus]; no substrate: indole-3-pyruvate [Gluconacetobacter diazotrophicus]; no activity with benzoylformate, 3-hydroxyphenylpyruvate and indole-3-pyruvate [Gluconacetobacter diazotrophicus, Gluconacetobacter diazotrophicus ATCC 49037]
Cofactors: thiamine diphosphate (dependent on) [Gluconacetobacter diazotrophicus]
Metals and ions: Mg2+ (dependent on) [Gluconacetobacter diazotrophicus]
KM: 0.06 mM for pyruvate (pH 5.0, 25°C) [Gluconacetobacter diazotrophicus]; 0.06 mM for pyruvate (at pH 5.0 and 25°C) [Gluconacetobacter diazotrophicus]; 0.6 mM for pyruvate (at pH 6.0 and 25°C) [Gluconacetobacter diazotrophicus]; 1.2 mM for pyruvate (pH 7.0, 25°C) [Gluconacetobacter diazotrophicus]; 1.2 mM for pyruvate (at pH 7.0 and 25°C) [Gluconacetobacter diazotrophicus]
kcat/KM: 140 mM-1 s-1 for pyruvate (pH 7.0, 25°C) [Gluconacetobacter diazotrophicus]; 140 mM-1 s-1 for pyruvate (at pH 7.0 and 25°C) [Gluconacetobacter diazotrophicus]; 260 mM-1 s-1 for pyruvate (at pH 6.0 and 25°C) [Gluconacetobacter diazotrophicus]; 1300 mM-1 s-1 for pyruvate (pH 5.0, 25°C) [Gluconacetobacter diazotrophicus]; 1300 mM-1 s-1 for pyruvate (at pH 5.0 and 25°C) [Gluconacetobacter diazotrophicus]
Specific activity: 0.15 µmol/min/mg (substrate 2-oxo-4-methylpentanoate, pH 5.0, 25°C) [Gluconacetobacter diazotrophicus]; 0.68 µmol/min/mg (substrate 2-oxopentanoate, pH 5.0, 25°C) [Gluconacetobacter diazotrophicus]; 12 µmol/min/mg (substrate 2-oxobutanoate, pH 5.0, 25°C) [Gluconacetobacter diazotrophicus]; 20 µmol/min/mg (substrate pyruvate, pH 5.0, 25°C) [Gluconacetobacter diazotrophicus]; 43 µmol/min/mg (substrate pyruvate, pH 7.0, 25°C) [Gluconacetobacter diazotrophicus]
Subunits: x * 60000, SDS-PAGE [Gluconacetobacter diazotrophicus]; x * 59200, calculated, x * 60000, SDS-PAGE [Gluconacetobacter diazotrophicus]; x * 59200, calaculated from amino acid sequence [Gluconacetobacter diazotrophicus]
Molecular weight: 59200 Da [Gluconacetobacter diazotrophicus]; 59200 Da (x * 59200, calculated, x * 60000, SDS-PAGE) [Gluconacetobacter diazotrophicus]; 60000 Da (x * 60000, SDS-PAGE) [Gluconacetobacter diazotrophicus]; 60000 Da (x * 59200, calculated, x * 60000, SDS-PAGE) [Gluconacetobacter diazotrophicus]
pH optimum: 5-5.5 [Gluconacetobacter diazotrophicus]
Temperature optimum: 45-50 °C [Gluconacetobacter diazotrophicus]
pI: 5.8 (calculated) [Gluconacetobacter diazotrophicus]; 5.8 (calaculated from amino acid sequence) [Gluconacetobacter diazotrophicus]
Thermal stability: 60 °C (half-life 18 min) [Gluconacetobacter diazotrophicus]; 60 °C (the enzyme shows a half-life of18 min at 60°C) [Gluconacetobacter diazotrophicus]
Crystal structure: to 1.69 A resolution, monoclinic space group C2 with cell dimensions: a = 129.1 A, b =141.0 A, c = 91.1 A, beta = 125.8°, with two monomers per asymmetric unit [Gluconacetobacter diazotrophicus]
Cloning: expressed in Escherichia coli BL21(DE3) cells [Gluconacetobacter diazotrophicus]
Purification: Ni-NTA column chromatography [Gluconacetobacter diazotrophicus]
Names used: PDC [Gluconacetobacter diazotrophicus]

Pohl, M.; Siegert, P.; Mesch, K.; Bruhn, H.; Groetzinger, J. Active site mutants of pyruvate decarboxylase from Zymomonas mobilis: A site-directed mutagenesis study of L112, I472, I476, E473, and N482 (1998), Eur. J. Biochem., 257, 538-546.
Organisms: Zymomonas mobilis
Substrates and products: pyruvate -> ethanal + CO2; pyruvate + benzaldehyde -> (R)-phenylacetylcarbinol + CO2 (wild-type 100% conversion, 98% enantiomeric excess, mutant I472A, 60% conversion, 70% enantiomeric excess, mutant I476E, 6% conversion, 60% enantiomeric excess of S-enantiomer)
KM: 1.1 mM for pyruvate (wild-type, pH 6.5, 30°C); 1.1 mM for pyruvate (mutant L112A, pH 6.5, 30°C); 3.4 mM for pyruvate (mutant N482D, pH 6.5, 30°C); 4.7 mM for pyruvate (mutant I476L, pH 6.5, 30°C); 6.8 mM for pyruvate (mutant I476A, pH 6.5, 30°C); 8.9 mM for pyruvate (mutant I476V, pH 6.5, 30°C); 9.1 mM for pyruvate (mutant I472A, pH 6.5, 30°C)
Variants: E473D (inactive); E473N (inactive); I472A (mutation influences the decarboxylation and carboligation reactions. The enlarged substrate-binding site allows the decarboxylation of longer aliphatic 2-keto acids (C4-C6) as well as aromatic 2-keto acids besides pyruvate, yielding hydroxypropiophenone, benzoin and phenylacetylcarbinol. Mutation impairs enantioselectivity); I476A (mutation influences the decarboxylation and carboligation reactions and impairs enantioselectivity); I476E (mutation influences the decarboxylation and carboligation reactions and impairs enantioselectivity); I476L (mutation influences the decarboxylation and carboligation reactions and impairs enantioselectivity); I476V (mutation influences the decarboxylation and carboligation reactions and impairs enantioselectivity); N482D (mutation has a significant influence on the carboligation reaction, the binding of the cofactors and the thermostability are not affected)
Thermal stability: 50 °C (mutant I476E, melting temperature); 52 °C (mutant I476A, melting temperature); 52 °C (mutant N482D, melting temperature); 53 °C (mutant L112A, melting temperature); 58 °C (mutant I476V, melting temperature); 60 °C (mutant I476L, melting temperature); 64 °C (wild-type, melting temperature)

Garci­a-Cayuela, T.; Gomez de Cadinanos, L.; Pelaez, C.; Requena, T. Expression in Lactococcus lactis of functional genes related to amino acid catabolism and cheese aroma formation is influenced by branched chain amino acids (2012), Int. J. Food Microbiol., 159, 207-213.
Organisms: Lactococcus lactis, Lactococcus lactis IFPL730
Protein: kivd (Q684J7) [Lactococcus lactis, Lactococcus lactis IFPL730]
Function: physiological function (alpha-ketoisovalerate decarboxylase (kivD), BCAA-specific aminotransferase (bcaT) and C-S lyase (yjtE) gene expressions increase markedly by both isoleucine and valine starvation. Lactococcus lactis IFPL730 growth rate decreases under leucine, valine or isoleucine starvation but the strain reaches similar viable counts at the stationary phase in all culture conditions studied) [Lactococcus lactis]
Expression: up-regulated (alpha-ketoisovalerate decarboxylase (kivD), BCAA-specific aminotransferase (bcaT) and C-S lyase (yjtE) gene expressions increase markedly by both isoleucine and valine starvation) [Lactococcus lactis]
Names used: KivD [Lactococcus lactis]

Eram, M.S.; Wong, A.; Oduaran, E.; Ma, K. Molecular and biochemical characterization of bifunctional pyruvate decarboxylases and pyruvate ferredoxin oxidoreductases from Thermotoga maritima and Thermotoga hypogea (2015), J. Biochem., 158, 459-466.
Organisms: Pseudothermotoga hypogea, Thermotoga maritima, Thermotoga maritima DSM 3109
Protein: V9NGI4, V9NFX1, V9NGQ2, V9NHA1 (V9NGI4, i.e. subunit PorB, V9NFX1, i.e. subunit PorD, V9NGQ2 i.e. subunit PorG, V9NHA1 i.e. subunit PorA, bifunctional pyruvate decarboxylase and pyruvate ferredoxin oxidoreductase) [Pseudothermotoga hypogea]; porB (Q56317), porD (Q56316), porA (O05651) (Q56317, i.e. subunit PorB, O05650, i.e. subunit PorC, Q56316 i.e. subunit PorD, O05651 i.e. subunit PorA, bifunctional pyruvate decarboxylase and pyruvate ferredoxin oxidoreductase) [Thermotoga maritima, Thermotoga maritima DSM 3109]
Substrates and products: pyruvate -> acetaldehyde + CO2 [Thermotoga maritima, Pseudothermotoga hypogea, Thermotoga maritima DSM 3109]
Cofactors: CoA (Km value 0.0031 mM) [Thermotoga maritima]; CoA (pyruvate ferredoxin oxidoreductase activity is strictly CoA-dependent, desulfo-CoA does not serve as cofactor. The pyruvate decarboxylase activity accepts desulfo-CoA, Km value for CoA is 0.0014 mM) [Pseudothermotoga hypogea]
KM: 0.92 mM for pyruvate (pH 8.4, 80°C) [Thermotoga maritima]; 1.4 mM for pyruvate (pH 8.4, 80°C) [Pseudothermotoga hypogea]
Specific activity: 1.4 µmol/min/mg (pH 8.4, 80°C) [Thermotoga maritima]; 1.9 µmol/min/mg (pH 8.4, 80°C) [Pseudothermotoga hypogea]
Subunits: tetramer (1 * 45000 plus 1 * 35000 plus 1 * 22000 plus 1 * 14000, SDS-PAGE) [Pseudothermotoga hypogea]; tetramer (1 * 46000 plus 1 * 35000 plus 1 * 23000 plus 1 * 13000, SDS-PAGE) [Thermotoga maritima]
Molecular weight: 13000 Da (1 * 46000 plus 1 * 35000 plus 1 * 23000 plus 1 * 13000, SDS-PAGE) [Thermotoga maritima]; 14000 Da (1 * 45000 plus 1 * 35000 plus 1 * 22000 plus 1 * 14000, SDS-PAGE) [Pseudothermotoga hypogea]; 22000 Da (1 * 45000 plus 1 * 35000 plus 1 * 22000 plus 1 * 14000, SDS-PAGE) [Pseudothermotoga hypogea]; 23000 Da (1 * 46000 plus 1 * 35000 plus 1 * 23000 plus 1 * 13000, SDS-PAGE) [Thermotoga maritima]; 35000 Da (1 * 45000 plus 1 * 35000 plus 1 * 22000 plus 1 * 14000, SDS-PAGE) [Pseudothermotoga hypogea]; 35000 Da (1 * 46000 plus 1 * 35000 plus 1 * 23000 plus 1 * 13000, SDS-PAGE) [Thermotoga maritima]; 45000 Da (1 * 45000 plus 1 * 35000 plus 1 * 22000 plus 1 * 14000, SDS-PAGE) [Pseudothermotoga hypogea]; 46000 Da (1 * 46000 plus 1 * 35000 plus 1 * 23000 plus 1 * 13000, SDS-PAGE) [Thermotoga maritima]; 156000 Da (gel filtration) [Thermotoga maritima]; 157000 Da (gel filtration) [Pseudothermotoga hypogea]
pH optimum: 8.4 (both pyruvate decarboxylase and pyruvate ferredoxin oxidoreductase activity) [Thermotoga maritima, Pseudothermotoga hypogea]
Temperature optimum: 80 °C (pyruvate decarboxylase activity) [Pseudothermotoga hypogea]; 90 °C (pyruvate ferredoxin oxidoreductase activity) [Pseudothermotoga hypogea]; 95 °C (above 95°C, activity is highly temperature dependent) [Thermotoga maritima]
Thermal stability: 80 °C (half-life of pyruvate decarboxylase activity 2 h, of pyruvate ferredoxin oxidoreductase activity 3 h) [Pseudothermotoga hypogea]
Oxidation stability: both pyruvate decarboxylase and pyruvate ferredoxin oxidoreductase activity are extremely oxygen sensitive, 50% loss of activity upon exposure to air at room temperature within 15 min [Thermotoga maritima, Pseudothermotoga hypogea]
Purification: purified enzyme shos a brownish colour characteristic of iron-sulfur containing proteins [Thermotoga maritima]; purified enzyme shows a brownish colour characteristic of iron-sulfur containing proteins [Pseudothermotoga hypogea]

Dickinson, J.R.; Harrison, S.J.; Dickinson, J.A.; Hewlins, M.J. An investigation of the metabolism of isoleucine to active amyl alcohol in Saccharomyces cerevisiae (2000), J. Biol. Chem., 275, 10937-10942.
Organisms: Saccharomyces cerevisiae
Protein: PDC1 (P06169), PDC5 (P16467), PDC6 (P26263)
Function: physiological function (elimination of pyruvate decarboxylase activity in a pdc1 pdc5 pdc6 triple mutant virtually abolishes isobutyl alcohol production. Any single isozyme of pyruvate decarboxylase is sufficient for the formation of isobutyl alcohol from valine)
Names used: PDC1; Pdc5; Pdc6

Kondo, T.; Tezuka, H.; Ishii, J.; Matsuda, F.; Ogino, C.; Kondo, A. Genetic engineering to enhance the Ehrlich pathway and alter carbon flux for increased isobutanol production from glucose by Saccharomyces cerevisiae (2012), J. Biotechnol., 159, 32-37.
Organisms: Lactococcus lactis
Source tissue: commercial preparation
Application: synthesis (in order to increase production of isobutanol, 2-oxoacid decarboxylase (KDC) and alcohol dehydrogenase (ADH) are expressed in Saccharomyces cerevisiae to enhance the endogenous activity of the Ehrlich pathway. Overexpression Ilv2, which catalyzes the first step in the valine synthetic pathway, and deletion of the PDC1 gene encoding a major pyruvate decarboxylase alters the abundant ethanol flux via pyruvate. Along with modification of culture conditions, the isobutanol titer is elevated 13fold, from 11 mg/l to 143 mg/l, and the yield is 6.6 mg/g glucose)
Names used: KivD

Chen, X.; Xu, J.; Yang, L.; Yuan, Z.; Xiao, S.; Zhang, Y.; Liang, C.; He, M.; Guo, Y. Production of C4 and C5 branched-chain alcohols by engineered Escherichia. coli (2015), J. Ind. Microbiol. Biotechnol., 42, 1473-1479.
Organisms: Lactococcus lactis subsp. lactis, Lactococcus lactis subsp. lactis CICC 6246
Substrates and products: 2-oxoisocaproate -> 3-methylbutanal + CO2 [Lactococcus lactis subsp. lactis, Lactococcus lactis subsp. lactis CICC 6246]; 2-oxoisovalerate -> 2-methylpropanal + CO2 [Lactococcus lactis subsp. lactis, Lactococcus lactis subsp. lactis CICC 6246]
Specific activity: 21.24 µmol/min/mg (substrate 2-oxoisocaproate, pH 6.0, 37°C) [Lactococcus lactis subsp. lactis]; 26.77 µmol/min/mg (substrate 2-oxoisovalerate, pH 6.0, 37°C) [Lactococcus lactis subsp. lactis]
Application: synthesis (expression of branched-chain alpha-oxo acid decarboxylase from Lactococcus lactis subsp. lactis KivD and alcohol dehydrogenase from Zymomonas mobilis AdhB in Escherichia coli for higher alcohol production. In LB medium, the resulting strain produces much more 3-methyl-1-butanol (104 mg/l) than isobutanol (24 mg/l). In 5 g/l glucose-containing medium, the production of two alcohols is similar, 156 and 161 mg/l for C4 (isobutanol) and C5 (3-methyl-1-butanol) alcohol, respectively. The increase of glucose content and the adding of alpha-keto acids facilitate the production of C4 and C5 alcohols. The enzyme activities of pure Kivd on alpha-ketoisovalerate and alpha-ketoisocaproate are 26.77 and 21.24 micromol/min and mg, respectively) [Lactococcus lactis subsp. lactis]
Names used: KivD [Lactococcus lactis subsp. lactis]

De La Plaza, M.; Pelaez, C.; Requena, T. Regulation of alpha-ketoisovalerate decarboxylase expression in Lactococcus lactis IFPL730 (2009), J. Mol. Microbiol. Biotechnol., 17, 96-100.
Organisms: Lactococcus lactis subsp. lactis, Lactococcus lactis subsp. lactis IFPL730
Protein: kivd (Q684J7) [Lactococcus lactis subsp. lactis, Lactococcus lactis subsp. lactis IFPL730]
Expression: up-regulated (isoleucine starvation increases 4fold the Kivd activity compared to cells grown in chemically defined medium with casitone as nitrogen source. Regulation of expression is at the transcription level, probably mediated by CodY) [Lactococcus lactis subsp. lactis]

Krutsakorn, B.; Imagawa, T.; Honda, K.; Okano, K.; Ohtake, H. Construction of an in vitro bypassed pyruvate decarboxylation pathway using thermostable enzyme modules and its application to N-acetylglutamate production (2013), Microb. Cell Fact., 12, 91.
Organisms: Acetobacter pasteurianus
Protein: C7JF72
Substrates and products: pyruvate + CoA + NAD+ -> acetyl-CoA + CO2 + NADH
Cofactors: NAD+
Specific activity: 0.025 µmol/min/mg (50°C, pH 8.5); 0.046 µmol/min/mg (50°C, pH 6.0); 0.046 µmol/min/mg (50°C, pH 8.0); 0.058 µmol/min/mg (50°C, pH 7.5); 0.066 µmol/min/mg (50°C, pH 6.5); 0.078 µmol/min/mg (50°C, pH 7.0)
Cloning: expression in Escherichia coli
Application: synthesis (construction of a bypassed pyruvate decarboxylation pathway, through which pyruvate can be converted to acetyl-CoA, by using a coupled enzyme system consisting of pyruvate decarboxylase from Acetobacter pasteurianus and the CoA-acylating aldehyde dehydrogenase from Thermus thermophilus. A cofactor-balanced and CoA-recycling synthetic pathway for N-acetylglutamate production is designed by coupling the bypassed pathway with the glutamate dehydrogenase from Thermus thermophilus and N-acetylglutamate synthase from Thermotoga maritima. N-Acetylglutamate can be produced from an equimolar mixture of pyruvate and alpha-ketoglutarate with a molar yield of 55% through the synthetic pathway consisting of a mixture of four recombinant Escherichia coli strains having either one of the thermostable enzymes. The overall recycling number of CoA is 27); synthesis (construction of a bypassed pyruvate decarboxylation pathway, through which pyruvate can be converted to acetyl-CoA. The coupled enzyme system consists of pyruvate decarboxylase from Acetobacter pasteurianus and the CoA-acylating aldehyde dehydrogenase from Thermus thermophilus. A cofactor-balanced and CoA-recycling synthetic pathway for N-acetylglutamate production is established by coupling the bypassed pathway with the glutamate dehydrogenase from Thermus thermophilus and N-acetylglutamate synthase from Thermotoga maritima. N-Acetylglutamate can be produced from an equimolar mixture of pyruvate and alpha-ketoglutarate with a molar yield of 55% through the synthetic pathway consisting of a mixture of four recombinant Escherichia coli strains having either one of the thermostable enzymes. The overall recycling number of CoA is 27)

Xiao, S.; Xu, J.; Chen, X.; Li, X.; Zhang, Y.; Yuan, Z. 3-Methyl-1-butanol biosynthesis in an engineered Corynebacterium glutamicum (2016), Mol. Biotechnol., 58, 311-318.
Organisms: Lactococcus lactis subsp. lactis
Protein: kivd (Q684J7)
Application: synthesis (alpha-ketoisovalerate decarboxylase Kivd from Lactococcus lactis combined with alcohol dehydrogenase Adh3 from Zymomonas mobilis are the optimum candidates for 3-methyl-1-butanol production in Corynebacterium glutamicum. The recombinant strain produces 0.182 g/l of 3-methyl-1-butanol and 0.144 g/l of isobutanol after 12 h of incubation. Further inactivation of the E1 subunit of pyruvate dehydrogenase complex gene (aceE) and lactic dehydrogenase gene (ldh) improves the 3-methyl-1-butanol titer to 0.497 g/l after 12 h of incubation)
Names used: IFPL730; KviD

Long, X.; He, B.; Wang, C.; Fang, Y.; Qi, J.; Tang, C. Molecular identification and characterization of the pyruvate decarboxylase gene family associated with latex regeneration and stress response in rubber tree (2015), Plant Physiol. Biochem., 87, 35-44.
Organisms: Hevea brasiliensis
Protein: A0A068LJJ5, A0A068LJY3, A0A068LJB0, A0A068LQF7 (A0A068LJJ5, A0A068LJY3, A0A068LJB0: A0A068LJJ5 i.e. isoform PDC1, A0A068LJY3 i.e. isoform PDC2, A0A068LJB0 i.e. isoform PDC3)
Function: physiological function (pyruvate decarboxylase genes are involved in self-protection and defense in response to various abiotic and biotic stresses during rubber tree growth and development)
Expression: down-regulated (PDC4 expression is down-regulated as the degree of tapping panel dryness increases); gene expression is not induced by 2,4-dichlorophenoxyacetic acid treatment; isoform PDC1, PDC2 and PDC3 show striking expressional responses in leaves and bark to drought, low temperature and high temperature stresses; up-regulated (PDC4 expression is induced by tapping, with transcripts showing a rapid increase (150fold) during the first seven tappings, and PDC4 shows a rapid increase in expression after wounding treatment)
Source tissue: bark; leaf
Names used: PDC1; PDC2; PDC3; PDC4

Lewicka, A.J.; Lyczakowski, J.J.; Blackhurst, G.; Pashkuleva, C.; Rothschild-Mancinelli, K.; Tautvaisas, D.; Thornton, H.; Villanueva, H.; Xiao, W.; Slikas, J.; Horsfall, L.; Elfick, A.; French, C. Fusion of pyruvate decarboxylase and alcohol dehydrogenase increases ethanol production in Escherichia coli (2014), ACS Synth. Biol., 3, 976-978.
Organisms: Zymomonas mobilis
Substrates and products: pyruvate + CoA + 2,6-dichlorophenolindophenol -> acetyl-CoA + CO2 + reduced 2,6-dichlorophenolindophenol
Subunits: x * 60930, calculated from amino acid sequence
Molecular weight: 60930 Da
Cloning: fused with alcohol dehydrogenase and expressed in Escherichia coli JM109 cells
Names used: PDC; pyruvate decarboxylase

Buddrus, L.; Andrews, E.S.; Leak, D.J.; Danson, M.J.; Arcus, V.L.; Crennell, S.J. Crystal structure of pyruvate decarboxylase from Zymobacter palmae (2016), Acta Crystallogr. Sect. F, 72, 700-706.
Organisms: Zymobacter palmae
Protein: pdc (Q8KTX6)
Natural substrates and products: pyruvate -> acetaldehyde + CO2
Cofactors: thiamine diphosphate (dependent on)
Metals and ions: Mg2+ (dependent on)
Subunits: homotetramer (2 * 59400, calculated from amino acid sequence)
Molecular weight: 59400 Da (2 * 59400, calculated from amino acid sequence)
Temperature optimum: 65 °C
Thermal stability: 65 °C (the enzyme retains 80% activity after incubation at 65°C for 30 min)
Crystal structure: hanging drop vapor diffusion method, using 0.15 M sodium citrate pH 5.5, 14% (w/v) PEG 3350
Cloning: expressed in Escherichia coli BL21(DE3) cells
Purification: HisTrap column chromatography and Superdex 200 gel filtration
Names used: PDC

Jojima, T.; Noburyu, R.; Sasaki, M.; Tajima, T.; Suda, M.; Yukawa, H.; Inui, M. Metabolic engineering for improved production of ethanol by Corynebacterium glutamicum (2015), Appl. Microbiol. Biotechnol., 99, 1165-1172.
Organisms: Corynebacterium glutamicum
Names used: PDC

Spinka, M.; Seiferheld, S.; Zimmermann, P.; Bergner, E.; Blume, A.K.; Schierhorn, A.; Reichenbach, T.; Pertermann, R.; Ehrt, C.; Koenig, S. Significance of individual residues at the regulatory site of yeast pyruvate decarboxylase for allosteric substrate activation (2017), Biochemistry, 56, 1285-1298.
Organisms: Saccharomyces cerevisiae
Natural substrates and products: pyruvate -> acetaldehyde + CO2
Cofactors: thiamine diphosphate (dependent on)
Metals and ions: Mg2+ (dependent on)
KM: 0.02 mM for pyruvate (mutant enzyme A287G, at pH 6.0 and 30°C); 0.1 mM for pyruvate (mutant enzyme S311A, at pH 6.0 and 30°C); 0.3 mM for pyruvate (mutant enzyme H92F, at pH 6.0 and 30°C); 0.4 mM for pyruvate (mutant enzyme C221A/C222A, at pH 6.5 and 10°C); 0.5 mM for pyruvate (wild type enzyme, at pH 6.0 and 30°C); 16 mM for pyruvate (mutant enzyme H310F, at pH 6.0 and 30°C)
Variants: A287G (the mutant shows reduced activity compared to the wild type enzyme); C221A/C222A (the mutant shows reduced activity compared to the wild type enzyme); H225F (the mutant shows reduced activity compared to the wild type enzyme); H310F (the mutant shows reduced activity compared to the wild type enzyme); H92F (the mutant shows wild type activity); S311A (the mutant shows reduced activity compared to the wild type enzyme)
Cloning: expressed in Escherichia coli BL21(DE3) cells
Purification: HisTrap column chromatography, Fractogel EMD TMAE 650S gel filtration, and Superdex 200 gel filtration
Names used: 2-oxo acid carboxylyase; PDC

Kim, J.W.; Kim, J.; Seo, S.O.; Kim, K.H.; Jin, Y.S.; Seo, J.H. Enhanced production of 2,3-butanediol by engineered Saccharomyces cerevisiae through fine-tuning of pyruvate decarboxylase and NADH oxidase activities (2016), Biotechnol. Biofuels, 9, 265.
Organisms: Candida tropicalis, Candida tropicalis ATCC20336
Natural substrates and products: pyruvate -> acetaldehyde + CO2 [Candida tropicalis, Candida tropicalis ATCC20336]
Cofactors: thiamine diphosphate (dependent on) [Candida tropicalis]
Metals and ions: Mg2+ (dependent on) [Candida tropicalis]
Cloning: expressed in pyruvate decarboxylase-deficient Saccharomyces cerevisiae strain D452-2 [Candida tropicalis]
Names used: PDC1 [Candida tropicalis]